MNXR112120: initiation-specific alpha-1,6-mannosyltransferase

Reaction: GDP + G01813 = GDP-D-mannose + G10694
Not balanced or not checked.
EC numbers: 2.4.1.232 (initiation-specific alpha-1,6-mannosyltransferase)

The same reaction in each source database:
- KEGG R08599: GDP-D-mannose + G10694 <=> GDP + G01813
